Organism: Fusarium cerealis (Fusarium crookwellense)

Member: Trichodiene synthase, gene TRI5, UniProt Q8NIC1, EC 4.2.3.6
  (2E,6E)-farnesyl diphosphate = trichodiene + diphosphate [RHEA:12052]
  Function: TS is a member of the terpene cyclase group of enzymes. It catalyzes the isomerization and cyclization of farnesyl pyro-phosphate to form trichodiene, the first cyclic intermediate in the biosynthetic pathway for trichothecenes. It serves to branch trichothecene biosynthesis from the isoprenoid pathway.

Pathway: trichothecene biosynthesis (sesquiterpene biosynthesis) in Fusarium cerealis (Fusarium crookwellense).
